iCHOv1: BLOOD GROUP SYNTHESIS
Organism: Cricetulus griseus
46 reactions and 21 genes.

- Galactosyl glucosyl ceramide + UDP-N-acetyl-D-glucosamine => N-acetyl-beta-D-glucosaminyl-(1->3)-beta-D-galactosyl-(1->4)-beta-D-glucosylceramide + H+ + UDP in the golgi apparatus. UDP-GlcNAc:betaGal beta-1,3-N-acetylglucosaminyltransferase 5, encoded by B3gnt5. MetaNetX MNXR96199.
- N-acetyl-beta-D-glucosaminyl-(1->3)-beta-D-galactosyl-(1->4)-beta-D-glucosylceramide + UDPgalactose => Lc4Cer + H+ + UDP in the golgi apparatus. Beta galactosyltransferase (EC 2.4.1.86), encoded by B3galt1 or B3galt2. Rhea 16047, 16045; KEGG R06006, R04610; MetaNetX MNXR96168.
- Lc4Cer + GDP-L-fucose => Type IH glycolipid + GDP + H+ in the golgi apparatus. Galactoside 2-alpha-L-fucosyltransferase 1, encoded by Fut1 or Fut2. MetaNetX MNXR99722.
- Type IH glycolipid + UDP-N-acetyl-D-galactosamine => Type IA glycolipid + H+ + UDP in the golgi apparatus. ABO blood group (transferase A, alpha 1-3-N-acetylgalactosaminyltransferase; transferase B, alpha 1-3-galactosyltransferase), encoded by Abo. MetaNetX MNXR95169.
- Type IA glycolipid + GDP-L-fucose => (Gal)2 (GalNAc)1 (Glc)1 (GlcNAc)1 (LFuc)2 (Cer)1 + GDP + H+ in the golgi apparatus. Fucosyltransferase 3 (galactoside 3(4)-L-fucosyltransferase, Lewis blood group included) 1, encoded by Fut. MetaNetX MNXR99738.
- Type IH glycolipid + UDPgalactose => Type IB glycolipid + H+ + UDP in the golgi apparatus. ABO blood group (transferase A, alpha 1-3-N-acetylgalactosaminyltransferase; transferase B, alpha 1-3-galactosyltransferase), encoded by Abo. MetaNetX MNXR95171.
- Type IB glycolipid + GDP-L-fucose => (Gal)3 (Glc)1 (GlcNAc)1 (LFuc)2 (Cer)1 + GDP + H+ in the golgi apparatus. Fucosyltransferase 3 (galactoside 3(4)-L-fucosyltransferase, Lewis blood group included) 1, encoded by Fut. MetaNetX MNXR99742.
- Type IH glycolipid + GDP-L-fucose => Leb glycolipid + GDP + H+ in the golgi apparatus. Fucosyltransferase 3 (galactoside 3(4)-L-fucosyltransferase, Lewis blood group included) 1, encoded by Fut. MetaNetX MNXR99740.
- Lc4Cer + GDP-L-fucose => Lea glycolipid + GDP + H+ in the golgi apparatus. Fucosyltransferase 3 (galactoside 3(4)-L-fucosyltransferase, Lewis blood group included) 1 (EC 2.4.1.65), encoded by Fut. KEGG R06155; MetaNetX MNXR99734.
- CMP-N-acetylneuraminate + Lc4Cer => (Gal)3 (Glc)1 (GlcNAc)1 (Cer)1 + CMP + H+ in the golgi apparatus. ST3 beta-galactoside alpha-2,3-sialyltransferase 3, encoded by St3gal3. MetaNetX MNXR104550.
- (Gal)3 (Glc)1 (GlcNAc)1 (Cer)1 + GDP-L-fucose => IV3-a-Neu5Ac,III4-a-Fuc-Lc4Cer + GDP + H+ in the golgi apparatus. Fucosyltransferase 3 (galactoside 3(4)-L-fucosyltransferase, Lewis blood group included) 1, encoded by Fut. MetaNetX MNXR99736.
- N-acetyl-beta-D-glucosaminyl-(1->3)-beta-D-galactosyl-(1->4)-beta-D-glucosylceramide + UDPgalactose => Lactoneotetraosylceramide + H+ + UDP in the golgi apparatus. UDP-GlcNAc:betaGal beta-1,3-N-acetylglucosaminyltransferase 3, Golgi apparatus (EC 2.4.1.-, 2.4.1.275), encoded by B4galt1 or B4galt2 or B4galt3 or B4galt4. Rhea 31499, 31500; KEGG R05977, R09755; MetaNetX MNXR96174.
- Lactoneotetraosylceramide + UDP-N-acetyl-D-glucosamine => NLc5Cer + H+ + UDP in the golgi apparatus. UDP-GlcNAc:betaGal beta-1,3-N-acetylglucosaminyltransferase 1, encoded by B3gnt2. MetaNetX MNXR96170.
- NLc5Cer + UDPgalactose => I-antigen + H+ + UDP in the golgi apparatus. UDP-GlcNAc:betaGal beta-1,3-N-acetylglucosaminyltransferase 3, Golgi apparatus, encoded by B4galt1 or B4galt3 or B4galt4. MetaNetX MNXR96178.
- I-antigen + UDP-N-acetyl-D-glucosamine => NLc7Cer + H+ + UDP in the golgi apparatus. UDP-GlcNAc:betaGal beta-1,3-N-acetylglucosaminyltransferase 1, encoded by B3gnt2. MetaNetX MNXR96172.
- NLc7Cer + UDPgalactose => NLc8Cer + H+ + UDP in the golgi apparatus. UDP-GlcNAc:betaGal beta-1,3-N-acetylglucosaminyltransferase 3, Golgi apparatus (EC 2.4.1.-), encoded by B3galt1 or B3galt2 or B3galt5. KEGG R06097; MetaNetX MNXR96184.
- NLc8Cer + GDP-L-fucose => (Gal)4 (Glc)1 (GlcNAc)3 (LFuc)1 (Cer)1 + GDP + H+ in the golgi apparatus. Alpha-(1,3)-fucosyltransferase, encoded by Fut9. MetaNetX MNXR99764.
- (Gal)4 (Glc)1 (GlcNAc)3 (LFuc)1 (Cer)1 + GDP-L-fucose => (Gal)4 (Glc)1 (GlcNAc)3 (LFuc)2 (Cer)1 + GDP + H+ in the golgi apparatus. Alpha-(1,3)-fucosyltransferase, encoded by Fut9. MetaNetX MNXR99744.
- (Gal)4 (Glc)1 (GlcNAc)3 (LFuc)2 (Cer)1 + GDP-L-fucose => (Gal)4 (Glc)1 (GlcNAc)3 (LFuc)3 (Cer)1 + GDP + H+ in the golgi apparatus. Alpha-(1,3)-fucosyltransferase, encoded by Fut9. MetaNetX MNXR99746.
- I-antigen + GDP-L-fucose => VI2Fuc-nLc6 + GDP + H+ in the golgi apparatus. Galactoside 2-alpha-L-fucosyltransferase 1, encoded by Fut1 or Fut2. MetaNetX MNXR99728.
- VI2Fuc-nLc6 + UDP-N-acetyl-D-galactosamine => (Gal)3 (GalNAc)1 (Glc)1 (GlcNAc)2 (LFuc)1 (Cer)1 + H+ + UDP in the golgi apparatus. ABO blood group (transferase A, alpha 1-3-N-acetylgalactosaminyltransferase; transferase B, alpha 1-3-galactosyltransferase), encoded by Abo. MetaNetX MNXR95179.
- (Gal)3 (GalNAc)1 (Glc)1 (GlcNAc)2 (LFuc)1 (Cer)1 + UDPgalactose => (Gal)4 (GalNAc)1 (Glc)1 (GlcNAc)2 (LFuc)1 (Cer)1 + H+ + UDP in the golgi apparatus. UDP-GlcNAc:betaGal beta-1,3-N-acetylglucosaminyltransferase 3, Golgi apparatus, encoded by B3galt4. MetaNetX MNXR96180.
- (Gal)4 (GalNAc)1 (Glc)1 (GlcNAc)2 (LFuc)1 (Cer)1 + GDP-L-fucose => (Gal)4 (GalNAc)1 (Glc)1 (GlcNAc)2 (LFuc)2 (Cer)1 + GDP + H+ in the golgi apparatus. Galactoside 2-alpha-L-fucosyltransferase 1, encoded by Fut1 or Fut2. MetaNetX MNXR99730.
- (Gal)4 (GalNAc)1 (Glc)1 (GlcNAc)2 (LFuc)2 (Cer)1 + UDP-N-acetyl-D-galactosamine => Type IIIAb + H+ + UDP in the golgi apparatus. ABO blood group (transferase A, alpha 1-3-N-acetylgalactosaminyltransferase; transferase B, alpha 1-3-galactosyltransferase), encoded by Abo. MetaNetX MNXR95181.
- VI2Fuc-nLc6 + UDPgalactose => (Gal)4 (Glc)1 (GlcNAc)2 (LFuc)1 (Cer)1 + H+ + UDP in the golgi apparatus. ABO blood group (transferase A, alpha 1-3-N-acetylgalactosaminyltransferase; transferase B, alpha 1-3-galactosyltransferase), encoded by Abo. MetaNetX MNXR95183.
- VI2Fuc-nLc6 + GDP-L-fucose => (Gal)3 (Glc)1 (GlcNAc)2 (LFuc)2 (Cer)1 + GDP + H+ in the golgi apparatus. Alpha-(1,3)-fucosyltransferase, encoded by Fut9. MetaNetX MNXR99754.
- (Gal)3 (Glc)1 (GlcNAc)2 (LFuc)2 (Cer)1 + GDP-L-fucose => (Gal)3 (Glc)1 (GlcNAc)2 (LFuc)3 (Cer)1 + GDP + H+ in the golgi apparatus. Alpha-(1,3)-fucosyltransferase, encoded by Fut9. MetaNetX MNXR99756.
- I-antigen + GDP-L-fucose => V3Fuc-nLc6Cer + GDP + H+ in the golgi apparatus. Alpha-(1,3)-fucosyltransferase, encoded by Fut9. MetaNetX MNXR99758.
- V3Fuc-nLc6Cer + GDP-L-fucose => V3Fuc,III3Fuc-nLc6Cer + GDP + H+ in the golgi apparatus. Alpha-(1,3)-fucosyltransferase (EC 2.4.1.-), encoded by Fut9. KEGG R06221; MetaNetX MNXR99760.
- I-antigen + GDP-L-fucose => III3Fuc-nLc6Cer + GDP + H+ in the golgi apparatus. Alpha-(1,3)-fucosyltransferase, encoded by Fut9. MetaNetX MNXR99762.
- I-antigen + UDP-N-acetyl-D-glucosamine => (Gal)3 (Glc)1 (GlcNAc)3 (Cer)1 + H+ + UDP in the golgi apparatus. N-acetyllactosaminide beta-1,6-N-acetylglucosaminyl-transferase, encoded by LOC100763488 or LOC100760161 or LOC100764057. MetaNetX MNXR100077.
- (Gal)3 (Glc)1 (GlcNAc)3 (Cer)1 + UDPgalactose => I-antigen + H+ + UDP in the golgi apparatus. UDP-GlcNAc:betaGal beta-1,3-N-acetylglucosaminyltransferase 3, Golgi apparatus, encoded by B3galt1 or B3galt2 or B3galt5. MetaNetX MNXR96182.
- I-antigen + 2 GDP-L-fucose => (Gal)4 (Glc)1 (GlcNAc)3 (LFuc)2 (Cer)1 + 2 GDP + 2 H+ in the golgi apparatus. Galactoside 2-alpha-L-fucosyltransferase 1, encoded by Fut1 or Fut2. MetaNetX MNXR99732.
- (Gal)4 (Glc)1 (GlcNAc)3 (LFuc)2 (Cer)1 + 2 UDPgalactose => (Gal)6 (Glc)1 (GlcNAc)3 (LFuc)2 (Cer)1 + 2 H+ + 2 UDP in the golgi apparatus. ABO blood group (transferase A, alpha 1-3-N-acetylgalactosaminyltransferase; transferase B, alpha 1-3-galactosyltransferase), encoded by Abo. MetaNetX MNXR95185.
- CMP-N-acetylneuraminate + I-antigen => VI3NeuAc-nLc6Cer + CMP + H+ in the golgi apparatus. Type 2 lactosamine alpha-2,3-sialyltransferase, encoded by St3gal6. MetaNetX MNXR104554.
- Lactoneotetraosylceramide + GDP-L-fucose => Type IIH glycolipid + GDP + H+ in the golgi apparatus. Galactoside 2-alpha-L-fucosyltransferase 1 (EC 2.4.1.69), encoded by Fut1 or Fut2. Rhea 48304, 48305; KEGG R06024; MetaNetX MNXR99724.
- Type IIH glycolipid + UDPgalactose => (Gal)3 (Glc)1 (GlcNAc)1 (LFuc)1 (Cer)1 + H+ + UDP in the golgi apparatus. ABO blood group (transferase A, alpha 1-3-N-acetylgalactosaminyltransferase; transferase B, alpha 1-3-galactosyltransferase), encoded by Abo. MetaNetX MNXR95173.
- Type IIH glycolipid + UDP-N-acetyl-D-galactosamine => (Gal)2 (GalNAc)1 (Glc)1 (GlcNAc)1 (LFuc)1 (Cer)1 + H+ + UDP in the golgi apparatus. ABO blood group (transferase A, alpha 1-3-N-acetylgalactosaminyltransferase; transferase B, alpha 1-3-galactosyltransferase), encoded by Abo. MetaNetX MNXR95175.
- (Gal)2 (GalNAc)1 (Glc)1 (GlcNAc)1 (LFuc)1 (Cer)1 + UDPgalactose => (Gal)3 (GalNAc)1 (Glc)1 (GlcNAc)1 (LFuc)1 (Cer)1 + H+ + UDP in the golgi apparatus. UDP-GlcNAc:betaGal beta-1,3-N-acetylglucosaminyltransferase 3, Golgi apparatus, encoded by B3galt4. MetaNetX MNXR96176.
- (Gal)3 (GalNAc)1 (Glc)1 (GlcNAc)1 (LFuc)1 (Cer)1 + GDP-L-fucose => Type IIIH glycolipid + GDP + H+ in the golgi apparatus. Galactoside 2-alpha-L-fucosyltransferase 1, encoded by Fut1 or Fut2. MetaNetX MNXR99726.
- Type IIIH glycolipid + UDP-N-acetyl-D-galactosamine => Type IIIA glycolipid + H+ + UDP in the golgi apparatus. ABO blood group (transferase A, alpha 1-3-N-acetylgalactosaminyltransferase; transferase B, alpha 1-3-galactosyltransferase) (EC 2.4.1.40), encoded by Abo. KEGG R06197; MetaNetX MNXR95177.
- Type IIH glycolipid + GDP-L-fucose => Ley glycolipid + GDP + H+ in the golgi apparatus. Alpha-(1,3)-fucosyltransferase (EC 2.4.1.152), encoded by Fut9. KEGG R06095; MetaNetX MNXR99752.
- Lactoneotetraosylceramide + GDP-L-fucose => Lacto-N-fucopentaosyl III ceramide + GDP + H+ in the golgi apparatus. Alpha-(1,3)-fucosyltransferase (EC 2.4.1.152), encoded by Fut9. KEGG R06025; MetaNetX MNXR99748.
- CMP-N-acetylneuraminate + Lactoneotetraosylceramide => Alpha-N-acetylneuraminosyl-(2->3)-beta-D-galactosyl-(1->4)-N-acetyl-beta-D-glucosaminyl-(1->3)-beta-D-galactosyl-(1->4)-beta-D-glucosylceramide(1-) + CMP + H+ in the golgi apparatus. Type 2 lactosamine alpha-2,3-sialyltransferase (EC 2.4.99.6), encoded by St3gal6 or St3gal3. Rhea 18914, 18916; KEGG R04656, R06026; MetaNetX MNXR104552.
- Alpha-N-acetylneuraminosyl-(2->3)-beta-D-galactosyl-(1->4)-N-acetyl-beta-D-glucosaminyl-(1->3)-beta-D-galactosyl-(1->4)-beta-D-glucosylceramide(1-) + GDP-L-fucose => IV3-a-NeuAc,III3-a-Fuc-nLc4Cer + GDP + H+ in the golgi apparatus. Alpha-(1,3)-fucosyltransferase (EC 2.4.1.152), encoded by Fut9. KEGG R06075; MetaNetX MNXR99750.
- Alpha-N-acetylneuraminosyl-(2->3)-beta-D-galactosyl-(1->4)-N-acetyl-beta-D-glucosaminyl-(1->3)-beta-D-galactosyl-(1->4)-beta-D-glucosylceramide(1-) + CMP-N-acetylneuraminate => 3',8'-LD1 + CMP + H+ in the golgi apparatus. Alpha-2,8-sialyltransferase 8E (EC 2.4.99.8), encoded by St8sia5. KEGG R06032; MetaNetX MNXR104591.